Ligand: TTR
Organism: Homo sapiens
Protein name: Transthyretin

Receptors in cell-cell communication lists:
1. NGFR (Tumor necrosis factor receptor superfamily member 16): listed by CellPhoneDB (via LIANA), LIANA consensus, NicheNet v1, NicheNet v2; predicted
2. AGER (Advanced glycation end product-specific receptor): listed by NicheNet v1, Qiao 2014; predicted
3. DDR1 (Epithelial discoidin domain-containing receptor 1): listed by NicheNet v1, Qiao 2014; predicted
4. IL7R (Interleukin-7 receptor subunit alpha): listed by NicheNet v1, Qiao 2014; predicted
5. LRP2 (Low-density lipoprotein receptor-related protein 2): listed by NicheNet v1, Qiao 2014; predicted
6. ADRA1B (Alpha-1B adrenergic receptor): listed by Qiao 2014
7. APOA1 (Apolipoprotein A-I): listed by NicheNet v2
8. DERL1 (Derlin-1): listed by Qiao 2014
9. F2 (Prothrombin): listed by Qiao 2014
10. FGFR1 (Fibroblast growth factor receptor 1): listed by Qiao 2014
11. GABBR1 (Gamma-aminobutyric acid type B receptor subunit 1): listed by Qiao 2014
12. INPP5K (Inositol polyphosphate 5-phosphatase K): listed by NicheNet v1; predicted
13. ITGA2 (Integrin alpha-2): listed by Qiao 2014
14. ITGB5 (Integrin beta-5): listed by Qiao 2014
15. KRT1 (Keratin, type II cytoskeletal 1): listed by Qiao 2014
16. LTBP4 (Latent-transforming growth factor beta-binding protein 4): listed by Qiao 2014
17. NCOA3 (Nuclear receptor coactivator 3): listed by Qiao 2014
18. OR2T6 (Olfactory receptor 2T6): listed by Qiao 2014
19. OR3A2 (Olfactory receptor 3A2): listed by Qiao 2014
20. OR8D2 (Olfactory receptor 8D2): listed by Qiao 2014
21. PTPN5 (Tyrosine-protein phosphatase non-receptor type 5): listed by Qiao 2014
22. ROBO3 (Roundabout homolog 3): listed by Qiao 2014
23. RYR1 (Ryanodine receptor 1): listed by Qiao 2014
24. RYR2 (Ryanodine receptor 2): listed by Qiao 2014
25. SLC1A5 (Neutral amino acid transporter B(0)): listed by Qiao 2014
26. STRA6 (Receptor for retinol uptake STRA6): listed by NicheNet v1; predicted
27. THRAP3 (Thyroid hormone receptor-associated protein 3): listed by Qiao 2014